omega-hydroxy-triacontanoate (cpd40662) in ModelSEED biochemistry

formula C30H59O3, charge -1; SMILES O=C([O-])CCCCCCCCCCCCCCCCCCCCCCCCCCCCCO; InChIKey IRPZBVZGZKVXHG-UHFFFAOYSA-M

Synonyms: 30-hydroxymelissate; 30-hydroxytriacontanoate; 30-hydroxytriacontanoate(1-); omega-OH-30:0(1-); omega-hydroxymelissate; omega-hydroxytriacontanoate; omega-hydroxytriacontanoate(1-)

MetaCyc CPD-22024; ChEBI 76044

Formed in:
- O2 + melissate + reduced [NADPH--hemoprotein reductase] <=> H2O + H+ + omega-hydroxy-triacontanoate + oxidized [NADPH--hemoprotein reductase] (rxn52940)
- O2 + Reduced flavin + melissate <=> H2O + H+ + Flavin + omega-hydroxy-triacontanoate (rxn57619)
Consumed in:
- ATP + CoA + omega-hydroxy-triacontanoate <=> PPi + AMP + 30-hydroxytriacontanoyl-CoA (rxn59406)